Left side:
- a (7S)-7-hydroxy-C2-C8-saturated long-chain fatty acyl-[ACP]: GENERIC:13418; reactive part an O-(S-[(7S)-hydroxy-C2-C8-saturated long-chain fatty acyl]pantetheine-4'-phosphoryl)-L-serine residue (CHEBI:136907)
- reduced [flavodoxin]: GENERIC:10622; reactive part FMNH2 (CHEBI:57618)
- O2 [dioxygen]: CHEBI:15379; formula O2, charge 0; SMILES O=O
Right side:
- a (7R,8R)-7,8-dihydroxy-C2-C8-saturated long-chain fatty acyl-[ACP]: GENERIC:13419; reactive part an O-[S-((7R,8R)-7,8-dihydroxy-C2-C8-saturated long-chain fatty acyl)pantetheine-4-phosphoryl]-L-serine residue (CHEBI:136908)
- oxidized [flavodoxin]: GENERIC:10623; reactive part FMN (CHEBI:58210)
- H2O [water]: CHEBI:15377; formula H2O, charge 0; SMILES O
- H(+) [hydron]: CHEBI:15378; formula H, charge 1; SMILES [H+]
Reaction SMILES (left to right): *C[C@@H](O)CCCCCC(=O)SCCNC(=O)CCNC(=O)[C@H](O)C(C)(C)COP(=O)([O-])OC[C@H](N*)C(*)=O.CC1=C(C)C=C2C(=C1)NC1=C(NC(=O)NC1=O)N2C[C@H](O)[C@H](O)[C@H](O)COP(=O)([O-])[O-].O=O>>*N[C@@H](COP(=O)([O-])OCC(C)(C)[C@@H](O)C(=O)NCCC(=O)NCCSC(=O)CCCCC[C@@H](O)[C@@H](*)O)C(*)=O.CC1=C(C)C=C2C(=C1)/N=C1/C(=O)[N-]C(=O)N=C1N2C[C@H](O)[C@H](O)[C@H](O)COP(=O)([O-])[O-].[H]O[H].[H+]
Status: approved, chemically balanced.

Literature: PMID:11368323

These participants make up RHEA:52976: a (7S)-7-hydroxy-C2-C8-saturated long-chain fatty acyl-[ACP] + reduced [flavodoxin] + O2 = a (7R,8R)-7,8-dihydroxy-C2-C8-saturated long-chain fatty acyl-[ACP] + oxidized [flavodoxin] + H2O + H(+)
Cross-references: MetaCyc RXN-13836
Comment: RHEA:52976 part of RHEA:52852
